Organism: Pseudomonas aeruginosa PAO1
Location: Cytoplasmic Membrane
General function: transport

## Gene Ontology
Component: membrane
Process: transport

Protein: probable permease of ABC transporter (PA3252)